Relations of Homo sapiens CCNYL1 in Comparative Toxicogenomics Database, through Pathway Commons
Gene-to-gene relations here were derived automatically, often by joining two papers through a shared chemical. They need not mean that one gene acts on the other.

CCNYL1 has its expression controlled by NOG [PMID 27188386]; PIK3CA [PMID 20453058].
CCNYL1 is affected by 17beta-estradiol [PMID 31614463]; FR900359 [PMID 37730182]; Lactic Acid [PMID 30851411]; acrolein [PMID 32699268]; all-trans-retinoic acid [PMID 21934132]; alpha-pinene [PMID 32699268]; cadmium atom [PMID 23369406]; caffeine [PMID 35688186]; cyclosporin A [PMID 20106945, 25562108]; dorsomorphin [PMID 27188386]; folic acid [PMID 21867686, 25629700]; hydrogen peroxide [PMID 20044591]; hydroquinone O-beta-D-glucopyranoside [PMID 17103032]; methylparaben [PMID 31745603]; nickel atom [PMID 24768652, 25583101]; ozone [PMID 32699268]; paracetamol [PMID 21420995, 29067470, 33387578]; phenobarbital [PMID 19159669]; phenylmercury acetate [PMID 26272509, 27188386]; trichostatin A [PMID 24935251, 26272509, 27188386, 28542535]; tunicamycin [PMID 29453283]; urethane [PMID 28818685]; valproic acid [PMID 19101580, 23179753, 25192806, 25979313, 27188386, 28001369 and 1 more]; volatile organic compound [PMID 32699268].